pterostilbene
Caenorhabditis elegans, Comparative Toxicogenomics Database, MeSH C107773

Effects on cell and tissue processes:
- pterostilbene inhibits the reaction [2-amino-1-methyl-6-phenylimidazo(4,5-b)pyridine affects circadian rhythm] (PMID 39254834)
